Organism: Sodalis glossinidius (strain morsitans)

Member: Phosphatidylglycerol--prolipoprotein diacylglyceryl transferase, gene lgt (SG1978), UniProt Q2NRH2, EC 2.5.1.145
  L-cysteinyl-[prolipoprotein] + a 1,2-diacyl-sn-glycero-3-phospho-(1'-sn-glycerol) = an S-1,2-diacyl-sn-glyceryl-L-cysteinyl-[prolipoprotein] + sn-glycerol 1-phosphate + H(+) [RHEA:56712]
  Location: Cell inner membrane; Multi-pass membrane protein
  Function: Catalyzes the transfer of the diacylglyceryl group from phosphatidylglycerol to the sulfhydryl group of the N-terminal cysteine of a prolipoprotein, the first step in the formation of mature lipoproteins.
  Evidence for the pathway: by sequence model

Pathway: lipoprotein biosynthesis (diacylglyceryl transfer) (protein modification) in Sodalis glossinidius (strain morsitans).
